Pathway figure: Tim–Tipin dysfunction creates an indispensible reliance on the ATR–Chk1 pathway for continued DNA synthesis
Paper: Tim–Tipin dysfunction creates an indispensible reliance on the ATR–Chk1 pathway for continued DNA synthesis. Kevin D. Smith, et al. J Cell Biol. 2009 Oct 5;187(1):15-23. PMC2762102, F5
Automatic matches of the figure's words to Homo sapiens gene names (unchecked): TIPIN, ATR, ATRIP, POLH, H2AX, ATM, PCNA, MCM3, MCM5, MCM4, MCM7, MCM6, MCM2
Automatic matches of the figure's words to Mus musculus gene names (unchecked): Tim, Tipin, Atr, Atrip, Polh, H2ax, Atm, Pcna, Mcm3, Mcm5, Mcm4, Mcm7, Mcm6, Mcm2

Caption: Tim–Tipin dysfunction creates an indispensible reliance on the ATR–Chk1 pathway for continued DNA synthesis. Model depicting the proposed relationship between the Tim–Tipin complex and ATR during DNA replication. Tim–Tipin deficiency leads to helicase and polymerase uncoupling, which generates ssDNA and elicits an ATR-dependent response to prevent replication fork collapse. Tim deficiency may cause unregulated DNA unwinding activity while helicase–polymerase physical interactions are maintained, leading to ssDNA accumulation (tan inset). PCNA, proliferating cell nuclear antigen.
